RPS20 (SGD:S000001007)
GO-CAM causal activity model. Organism: Saccharomyces cerevisiae S288C.

Annotated activities:
- RPS20 has mRNA binding [high throughput direct assay: PMID 23222640]
- RPS20 acts in maturation of SSU-rRNA from tricistronic rRNA transcript (SSU-rRNA, 5.8S rRNA, LSU-rRNA) [mutant phenotype: PMID 16246728]
Other statements:
- RPS20 (part of cytosolic small ribosomal subunit) [direct assay: PMID 3533916]